1-chloro-4-(2,2-dichloro-1-(4-chlorophenyl)ethenyl)-3-(methylsulfonyl)benzene
organism not stated, Comparative Toxicogenomics Database, MeSH C055238

1-chloro-4-(2,2-dichloro-1-(4-chlorophenyl)ethenyl)-3-(methylsulfonyl)benzene metabolite results in decreased secretion of protein:
- GSR (PMID 19900470)

Interactions in context:
- CYP11B1 protein results in increased metabolism of 1-chloro-4-(2,2-dichloro-1-(4-chlorophenyl)ethenyl)-3-(methylsulfonyl)benzene (PMID 18651133)
